Guanine nucleotide-binding protein G(q) (Guanine nucleotide-binding protein G(q) subunit alpha, GNAQ, UniProt P50148)

Organism: Homo sapiens

Function
Guanine nucleotide-binding proteins (G proteins) are involved as modulators or transducers in various transmembrane signaling systems

Reactions it takes part in
[Guanine nucleotide-binding protein G(q):Guanosine diphosphate] + Guanosine triphosphate => [Guanine nucleotide-binding protein G(q):Guanosine triphosphate] + Guanosine diphosphate

Regulation
G protein-coupled receptor activates (+) [Guanine nucleotide-binding protein G(q):Guanosine diphosphate]
[Guanine nucleotide-binding protein G(q):Guanosine triphosphate] activates (+) Phospholipase C, beta 1
C-X-C chemokine receptor type 4 activates (+) Guanine nucleotide-binding protein G(q)
Guanine nucleotide-binding protein G(q) activates (+) 1-phosphatidylinositol 4,5-bisphosphate phosphodiesterase beta-1
Guanine nucleotide-binding protein G(q) activates (+) 1-phosphatidylinositol 4,5-bisphosphate phosphodiesterase beta1
[Guanine nucleotide-binding protein G(q):Guanosine triphosphate] activates (+) 1-phosphatidylinositol 4,5-bisphosphate phosphodiesterase beta1